twitching motility protein PilG type 4 fimbrial biogenesis protein PilG (pilG, PA0408)

Organism: Pseudomonas aeruginosa PAO1
Location: Cytoplasmic
General function: phosphorelay signal transduction system